Curated chemical-gene interactions, Comparative Toxicogenomics Database
Organism: Homo sapiens

The compound results in decreased activity of protein:
- CYP2C19, CYP2C9, CYP3A4 (PMID 11124226)
- GSTM1, GSTP1 (PMID 11807801)
- SLC22A1, SLC22A2 (PMID 31830554)
- CYP1A1 (PMID 33814510)
- KCNH2 (PMID 12695533)
- SLC9A7 (PMID 11279194)

The compound results in increased expression of mRNA:
- CYP1A1, CYP1A2 (PMID 12451431)

The compound results in increased activity of protein:
- CYP1A1 (PMID 12451431)

The compound results in decreased activity of:
- SLC22A1 (PMID 25844889)

Interactions in context:
- ABCB1 protein affects the uptake of the compound analog (PMID 11934808)
- the compound affects the reaction [APP protein binds to APP protein] (PMID 18537544)
- the compound inhibits the reaction [CYP2C9 protein affects the metabolism of Diclofenac] (PMID 16081671)
- CYP3A4 protein affects the metabolism of the compound (PMID 12920490, 15896247)
- the compound inhibits the reaction [GSTP1 protein affects the metabolism of and results in decreased activity of Ethacrynic Acid] (PMID 11807801)
- [IL6 protein co-treated with IL1A protein co-treated with TNF protein co-treated with lipopolysaccharide, Escherichia coli O111 B4] results in increased susceptibility to the compound (PMID 19362101)
- KCNH2 gene SNP affects the susceptibility to the compound (PMID 12695533)
- the compound inhibits the reaction [KCNK18 protein results in increased transport of Potassium] (PMID 12754259)
- the compound inhibits the reaction [SLC22A1 protein results in increased transport of 1-Methyl-4-phenylpyridinium] (PMID 16263091)
- the compound inhibits the reaction [SLC22A1 protein results in increased uptake of 1-Methyl-4-phenylpyridinium] (PMID 27504015)
- the compound inhibits the reaction [SLC22A1 protein results in increased uptake of Ethidium] (PMID 19357179)
- [the compound results in decreased activity of SLC22A1] which results in decreased uptake of abacavir (PMID 25844889)
- SLC22A1 protein results in increased uptake of the compound (PMID 27504015)
- the compound inhibits the reaction [SLC22A2 protein results in increased transport of 1-Methyl-4-phenylpyridinium] (PMID 16263091)
- the compound inhibits the reaction [SLC22A2 protein results in increased uptake of 1-Methyl-4-phenylpyridinium] (PMID 27504015)
- the compound inhibits the reaction [SLC22A2 protein results in increased uptake of 4-(4-dimethylaminostyryl)-1-methylpyridinium] (PMID 21599003)
- the compound inhibits the reaction [SLC22A2 protein results in increased uptake of Ethidium] (PMID 19357179)
- the compound inhibits the reaction [SLC22A3 protein results in increased transport of 1-Methyl-4-phenylpyridinium] (PMID 16263091)
- the compound inhibits the reaction [SLC22A3 protein results in increased uptake of Ethidium] (PMID 19357179)
- the compound inhibits the reaction [SLC47A1 protein results in increased uptake of 1-Methyl-4-phenylpyridinium] (PMID 22419765)
- the compound inhibits the reaction [SLC47A2 protein results in increased uptake of 1-Methyl-4-phenylpyridinium] (PMID 22419765)
- naringin inhibits the reaction [SLCO1A2 protein results in increased uptake of the compound] (PMID 27504015)
- the compound inhibits the reaction [SLCO1A2 protein results in increased uptake of estrone sulfate] (PMID 27504015)
- SLCO1A2 protein results in increased uptake of the compound (PMID 27504015)

Effects on cell and tissue processes:
- the compound results in decreased cell cycle, in Breast, Cell Line, Tumor (PMID 12243503)
- the compound results in increased cell death, in K562 Cells (PMID 27099147)
- the compound results in increased cell death, in Blood, Cell Line, Tumor (PMID 27099147)
- the compound results in increased cell differentiation, in Breast, Cell Line, Tumor (PMID 12243503)
- the compound results in decreased import across plasma membrane, in Cornea, Epithelial Cells, Cell Line, Transformed (PMID 25844889)
- the compound results in increased negative regulation of ion transmembrane transporter activity, in Astrocytes, Cells, Cultured (PMID 12485400)
- [the compound results in increased negative regulation of ion transmembrane transporter activity] which results in decreased uptake of 1-Methyl-4-phenylpyridinium, in Astrocytes, Cells, Cultured (PMID 12485400)

Compound: Quinine (MeSH D011803)
